Histamine
Gallus gallus, Comparative Toxicogenomics Database, MeSH D006632

Interactions in context:
- aminopotentidine inhibits the reaction [[Histamine binds to and results in increased activity of HRH2 protein] which results in increased abundance of Cyclic AMP] (PMID 12065605)
- [Histamine binds to and results in increased activity of HRH2 protein] which results in increased abundance of Cyclic AMP (PMID 12065605)
- Ranitidine inhibits the reaction [[Histamine binds to and results in increased activity of HRH2 protein] which results in increased abundance of Cyclic AMP] (PMID 12065605)
- tiotidine inhibits the reaction [[Histamine binds to and results in increased activity of HRH2 protein] which results in increased abundance of Cyclic AMP] (PMID 12065605)
- zolantidine inhibits the reaction [[Histamine binds to and results in increased activity of HRH2 protein] which results in increased abundance of Cyclic AMP] (PMID 12065605)
